# DYRK2

Organism: Mus musculus
Source: iPTMnet
Note: the organism is that of the substrates

Substrates (phosphorylation sites) (4):
- Dpysl3 (dihydropyrimidinase-like 3): S522 (UniProt); PMID 19131326
- Eif2b5 (eukaryotic translation initiation factor 2B, subunit 5 epsilon): S540 (UniProt); PMID 17242355
- Siah2 (siah E3 ubiquitin protein ligase 2): S29 (UniProt); PMID 17003045
- Stat3 (signal transducer and activator of transcription 3): S727 (UniProt); PMID 11553624
